mitochondrial protein-transporting ATPase
EC 7.4.2.3
Class: Translocases > Catalysing the translocation of amino acids and peptides > Linked to the hydrolysis of a nucleoside triphosphate
Systematic name: ATP phosphohydrolase (mitochondrial protein-importing)

[Reaction]
* ATP + H2O + mitochondrial-protein[side 1] = ADP + phosphate + mitochondrial-protein[side 2]

[Substrates]
* ATP; H2O; mitochondrial-protein[side 1]

[Products]
* ADP; phosphate; mitochondrial-protein[side 2]

[Comment]
* A non-phosphorylated, non-ABC (ATP-binding cassette) ATPase involved in the transport of proteins or preproteins into mitochondria using the TIM protein complex. TIM is the protein transport machinery of the mitochondrial inner membrane that contains three essential Tim proteins: Tim17 and Tim23 are thought to build a preprotein translocation channel while Tim44 interacts transiently with the matrix heat-shock protein Hsp70 to form an ATP-driven import motor.

[History]
* EC 7.4.2.3 created 2000 as EC 3.6.3.51, transferred 2018 to EC 7.4.2.3

[References]
* Bomer U et al. Multiple interactions of components mediating preprotein translocation across the inner mitochondrial membrane. EMBO J 16:2205-16 (1997) PMID:9171336
* Berthold J et al. The MIM complex mediates preprotein translocation across the mitochondrial inner membrane and couples it to the mt-Hsp70/ATP driving system. Cell 81:1085-93 (1995) PMID:7600576
* Voos W et al. Mechanisms of protein translocation into mitochondria. Biochim Biophys Acta 1422:235-54 (1999) PMID:10548718
